Level of organisation: Individual
Component: process fossorial locomotion behavior (NBO:0000071), action increased
Upstream events: Increased, muscular waves in foot; Increased, water retention in foot
Downstream events: Depletion, energy reserves

Name: Increased, foot detachment
Key event 624, AOP-Wiki

Part of:
- 5-hydroxytryptamine transporter (5-HTT; SERT) inhibition leading to population decline (AOP 97, as key event)